Regulon: rghR regulon
Species: Bacillus subtilis 168
Database: SubtiWiki
Description: transcriptional repressor (Xre family)
Function: regulation of sporulation initiation
Locus: BSU_33660

Repressed targets (6):
- phrH (BSU_06839), secreted regulator of the activity of phosphatase RapH
Operon rapH-phrH
  - rapH (BSU_06830), response regulator aspartate phosphatase
- rapD (BSU_36380), response regulator aspartate phosphatase
- yvaM (BSU_33640), unknown
Operon rapG-phrG
  - rapG (BSU_40300), response regulator aspartate phosphatase
  - phrG (BSU_40310), phosphatase (RapG) regulator
